Curated chemical-gene interactions, Comparative Toxicogenomics Database
Organism: Homo sapiens

The compound results in increased expression of mRNA:
- CSGALNACT2, DERL1, HLA-DQB1, LARP7, MAP1A, MAPK8IP3, MTRF1L, NFATC2IP, NFIC, S100P, SLA, ST3GAL6, TFE3 (PMID 19194470)
- ESR1 (PMID 19459041)
- RRM2B (PMID 19010910)

The compound results in decreased expression of mRNA:
- ANKRD6, CUX1, PHLDB1, PML, RABGAP1L, RBM34, SNIP1, WDR47 (PMID 19194470)

The compound results in decreased expression of protein:
- CCND1, CDKN1A, MBD2, MBD3, MECP2 (PMID 19459041)
- BCL2, CDK2 (PMID 23320119)
- HSP90AA1 (PMID 18830594)

The compound affects the expression of mRNA:
- IGFBP3, JUNB, TSP1 (PMID 16505122)
- APAF1 (PMID 17133271)

The compound results in decreased expression of protein modified form:
- EIF2AK2, MAPK1, MAPK3, RB1 (PMID 23320119)

The compound results in increased expression of protein:
- CDKN1A, TP53 (PMID 23320119)
- H2AX (PMID 17991895)

The compound affects the cleavage of protein:
- BAX, BCL2 (PMID 19459041)

The compound results in increased cleavage of protein:
- CASP3, PARP1 (PMID 19459041)

The compound results in increased activity of protein:
- CASP8, CASP9 (PMID 23320119)

The compound results in increased phosphorylation of protein:
- CREB1 (PMID 18830594)

The compound results in decreased methylation of promoter:
- SOD2 (PMID 15908783)

Interactions in context:
- the compound inhibits the reaction [Folic Acid results in decreased expression of APP protein] (PMID 26492244)
- EIF2AK2 protein results in decreased susceptibility to the compound (PMID 23320119)
- [the compound results in decreased methylation of SOD2 gene] which results in increased expression of SOD2 protein (PMID 17895890, 17895890)
- [the compound results in decreased methylation of SOD2 promoter] which results in increased expression of SOD2 mRNA (PMID 15908783, 15908783)
- [the compound results in decreased methylation of SOD2 promoter] which results in increased expression of SOD2 protein (PMID 15908783, 15908783)

Effects on cell and tissue processes:
- the compound results in decreased cell cycle, in Breast, Tumor Cells, Cultured (PMID 19459041)
- Decitabine promotes the reaction [the compound results in decreased cell population proliferation], in Breast, Tumor Cells, Cultured (PMID 19459041)
- the compound results in decreased cell population proliferation, in Breast, Tumor Cells, Cultured (PMID 19459041)
- Vorinostat promotes the reaction [the compound results in decreased cell population proliferation], in Breast, Tumor Cells, Cultured (PMID 19459041)
- the compound inhibits the reaction [[Folic Acid co-treated with APP protein] results in increased DNA-methyltransferase activity], in Neurons, Cell Line, Tumor (PMID 26492244)

Compound: pyrimidin-2-one beta-ribofuranoside (MeSH C009131)
